# GFAP (glial fibrillary acidic protein)

Organism: Sus scrofa
Source: PhosphoSitePlus regulatory sites

Modified sites with a known effect (4):
- T7 phosphorylation: _MERRRVtSAARRSY | domain Filament_head | process: cell cycle regulation | PMID 1379174
- S8 phosphorylation: MERRRVTsAARRSYV | domain Filament_head | process: neural plasticity; cell cycle regulation; cytoskeletal reorganization | PMID 1379174; 22528834
- S13 phosphorylation: VTSAARRsYVSSLET | domain Filament_head | process: neural plasticity; cell cycle regulation; cytoskeletal reorganization | PMID 1379174; 22528834
- S34 phosphorylation: LGPGPRLsLARMPPP | domain Filament_head | process: cell cycle regulation | PMID 1379174

Protein type: Cytoskeletal
UniProt: F1RR02
